A lipid-related gene of Macaca mulatta (LIPID MAPS Proteome Database).

Cofactor: Note=Heme group. {ECO:0000256 PIRNR:PIRNR000047, ECO:0000256 PIRSR:PIRSR000047-1};
Similarity: Belongs to the cytochrome P450 family.
Subcellular Location: Endoplasmic reticulum membrane
KEGG pathways: Bile secretion; Metabolic pathways; PPAR signaling pathway; Primary bile acid biosynthesis; Steroid hormone biosynthesis
GO function: heme binding (IEA); iron ion binding (IEA); monooxygenase activity (IEA); oxidoreductase activity, acting on paired donors, with incorporation or reduction of molecular oxygen (IEA)
GO process: cellular response to glucose stimulus (IEA)
GO component: endoplasmic reticulum membrane (IEA)
Domains: Cytochrome P450; Cytochrome P450, E-class, group IV; Cytochrome P450, cholesterol 7-alpha-monooxygenase-type; Cytochrome P450, conserved site

The entry described above is CYP7A1, cytochrome P450, family 7, subfamily A, polypeptide 1 (Macaca mulatta).